Curated chemical-gene interactions, Comparative Toxicogenomics Database
Organism: Canis lupus familiaris

Interactions in context:
- MGMT protein mutant form results in decreased susceptibility to [Carmustine co-treated with the compound] (PMID 14617759)

Compound: O(6)-benzylguanine (MeSH C064976)
